Acp3 (MGI:MGI:1928480)
GO-CAM causal activity model. Organism: Mus musculus.

Annotated activities:
- Acp3 has acid phosphatase activity [PMID 2373368]